# beta-porphyranase
EC 3.2.1.178
Class: Hydrolases > Glycosylases > Glycosidases, i.e. enzymes that hydrolyse O- and S-glycosyl compounds
Systematic name: porphyran beta-D-galactopyranose-(1->4)-alpha-L-galactopyranose-6-sulfate 4-glycanohydrolase
Also called: porphyranase; PorA; PorB; endo-beta-porphyranase

## Reaction
Hydrolysis of beta-D-galactopyranose-(1->4)-alpha-L-galactopyranose-6-sulfate linkages in porphyran

## Comment
The backbone of porphyran consists largely (~70%) of (1->3)-linked beta-D-galactopyranose followed by (1->4)-linked alpha-L-galactopyranose-6-sulfate [the other 30% are mostly agarobiose repeating units of (1->3)-linked beta-D-galactopyranose followed by (1->4)-linked 3,6-anhydro-alpha-L-galactopyranose] [2]. This enzyme cleaves the (1->4) linkages between beta-D-galactopyranose and alpha-L-galactopyranose-6-sulfate, forming mostly the disaccharide alpha-L-galactopyranose-6-sulfate-(1->3)-beta-D-galactose, although some longer oligosaccharides of even number of residues are also observed. Since the enzyme is inactive on the non-sulfated agarose portion of the porphyran backbone, some agarose fragments are also included in the products [1]. Methylation of the D-galactose prevents the enzyme from Zobellia galactanivorans, but not that from Wenyingzhuangia fucanilytica, from binding at subsite -1 [2,3].

## Orthologs
beta-porphyranase (por, K20830)

## History
EC 3.2.1.178 created 2011

## References
Hehemann JH et al. Transfer of carbohydrate-active enzymes from marine bacteria to Japanese gut microbiota. Nature 464:908-12 (2010) PMID:20376150
Correc G et al. Structural analysis of the degradation products of porphyran digested by Zobellia galactanivorans beta-porphyranase A. Carbohydrate Polymers 83:277-283 (2011)
Zhang Y et al. Characterization of a Novel Porphyranase Accommodating Methyl-galactoses at Its Subsites. J Agric Food Chem 68:7032-7039 (2020) PMID:32520542
